microRNA: mmu-miR-216b-5p
Species: Mus musculus
Database: miRTarBase
Content: experimentally tested microRNA to target interactions; genes are those of the organism named

Weak evidence from HITS-CLIP, PMID 21258322 (18):
- Adat1 (adenosine deaminase, tRNA-specific 1)
- Ccdc32 (coiled-coil domain containing 32)
- Cep97 (centrosomal protein 97)
- Dcaf12l2 (DDB1 and CUL4 associated factor 12-like 2)
- Efr3b (EFR3 homolog B)
- Fbxl17 (F-box and leucine-rich repeat protein 17)
- Gng2 (guanine nucleotide binding protein (G protein), gamma 2)
- Golga7b (golgin A7B)
- Grin2b (glutamate receptor, ionotropic, NMDA2B (epsilon 2))
- Ilf3 (interleukin enhancer binding factor 3)
- P2rx7 (purinergic receptor P2X, ligand-gated ion channel, 7)
- Pacs2 (phosphofurin acidic cluster sorting protein 2)
- Pax3 (paired box 3)
- Pigv (phosphatidylinositol glycan anchor biosynthesis, class V)
- Rnf150 (ring finger protein 150)
- Tmem242 (transmembrane protein 242)
- Vsx1 (visual system homeobox 1)
- Zfp951 (zinc finger protein 951)

Weak evidence from HITS-CLIP, PMID 23142080 (1):
Higd1a

Weak evidence from HITS-CLIP, PMID 23597149 (3):
- Dzank1 (double zinc ribbon and ankyrin repeat domains 1)
- Gm5464 (predicted gene 5464)
- Synb (syncytin b)

Weak evidence from HITS-CLIP, PMID 25083871 (11):
Acad9, Glt28d2, Hmgb1, Ildr2, Map3k7, Nhsl1, Pgm5, Ranbp10, Scamp1, Ung, Zfp280d
